EC 4.2.1.145: capreomycidine synthase (BRENDA)
Reaction: (2S,3S)-3-hydroxyarginine = (2S,3R)-capreomycidine + H2O
Class: Lyases > Carbon-oxygen lyases > Hydro-lyases
Synonyms: VioD

Yin, X.; McPhail, K.L., Kim, K.J.; Zabriskie, T.M. Formation of the nonproteinogenic amino acid 2S,3R-capreomycidine by VioD from the viomycin biosynthesis pathway (2004), Chembiochem, 5, 1278-1281.
Organisms: Streptomyces vinaceus
Natural substrates and products: (2S,3S)-3-hydroxyarginine -> (2S,3R)-capreomycidine (the enzyme is involved in the biosynthesis of the cyclic pentapeptide antibiotic viomycin)
Substrates and products: (2S,3S)-3-hydroxyarginine -> (2S,3R)-capreomycidine (the enzyme catalyzes an intramolecular beta-replacement/elimination reaction. VioD is completely stereospecific for (3S)-hydroxy-L-Arg, as no product formation is observed when (3R)-hydroxy-L-Arg is evaluated as substrate)
Cofactors: pyridoxal 5'-phosphate (pyridoxal 5'-phosphate dependent enzyme. It is not known if the cofactor is covalently bound to VioD through a lysyl imine, as is common with many PLP-dependent enzymes)
Function: physiological function (the enzyme is involved in the biosynthesis of the cyclic pentapeptide antibiotic viomycin)
pH optimum: 7 (assay at)
Temperature optimum: 30 °C (assay at)
Cloning: cloned into the Escherichia coli expression vector pET28a encoding a N-terminal His6-tag
Names used: VioD (ambiguous)

Ju, J.; Ozanick, S.G.; Shen, B.; Thomas, M.,G. Conversion of (2S)-arginine to (2S,3R)-capreomycidine by VioC and VioD from the viomycin biosynthetic pathway of Streptomyces sp. strain ATCC11861 (2004), Chembiochem, 5, 1281-1285.
Organisms: Streptomyces sp., Streptomyces sp. ATCC 11861
Natural substrates and products: (2S,3S)-3-hydroxyarginine -> (2S,3R)-capreomycidine [Streptomyces sp., Streptomyces sp. ATCC 11861]
Cofactors: pyridoxal 5'-phosphate [Streptomyces sp.]
pH optimum: 7.5 (assay at) [Streptomyces sp.]
Cloning: overproduced in Escherichia coli with an N-terminal hexahistidine affinity tag [Streptomyces sp.]
Names used: VioD [Streptomyces sp.]